Organism: Pseudomonas aeruginosa PAO1
Location: Cytoplasmic
Specific function: cofactor binding, ATP binding, metal ion binding

Gene Ontology
Function: cofactor binding; ATP binding; metal ion binding

Protein: hypothetical protein (PA4978)